Curated lipid reactions of one Oryctolagus cuniculus enzyme (SwissLipids):

- (9Z-octadecenoyl)-cholesterol => (9Z-octadecenoyl)-cholesterol [RHEA:43349]
- 1,2,3-tri-(9Z-octadecenoyl)-sn-glycerol => 1,2,3-tri-(9Z-octadecenoyl)-sn-glycerol [RHEA:43353]

Name of this entry: CETP (Cholesteryl ester transfer protein, P22687), Oryctolagus cuniculus.